FGF10 (fibroblast growth factor 10)
Homo sapiens, PhosphoSitePlus regulatory sites

Protein type: Cell development/differentiation; Cytokine; Motility/polarity/chemotaxis; Secreted; Secreted, signal peptide
UniProt: O15520

Modified sites with a known effect (1):
- T114 phosphorylation: PYSILEItSVEIGVV | domain FGF | function: activity, induced; molecular association, regulation | process: cell growth, altered | protein binding: FGFR2 (effect not reported) | PMID 20036575
